Reaction class: S4a-S4a:*-C1b:O1d+O1d+O1d-O1d+O1d+O1d
KEGG reaction class RC02903 (atom-type changes at the reaction centre, the different atoms and the matched atoms)

Substrate-product pairs
  Sulfite / Sulfoacetaldehyde

Reactions
  Sulfoacetaldehyde + Orthophosphate <=> Acetyl phosphate + Sulfite (R05651)
